Organism: Saccharomyces cerevisiae S288C
EC: 3.1.3.-, 3.1.3.36
Location: Cytoplasm.
General function: Involved in inositol or phosphatidylinositol phosphatase activity
Specific function: Controls the cellular levels and subcellular distribution of phosphatidylinositol 3-phosphate and phosphatidylinositol 4,5-bisphosphate. Plays an essential role in a TGN (trans Golgi network)-to-early endosome pathway. Involved in clathrin-mediated protein sorting at the TGN

## Reactions
water + 1-phosphatidyl-1D-myo-inositol 3,5-bisphosphate <=> phosphate + 1-phosphatidyl-1D-myo-inositol 3-phosphate + hydron
1-phosphatidyl-1D-myo-inositol 3-phosphate + water <=> phosphate + 1-Phosphatidyl-D-myo-inositol + hydron
water + 1D-myo-inositol 4,5-bisphosphate <=> phosphate + 1-phosphatidyl-1D-myo-inositol 4-phosphate + hydron
water + 1D-myo-inositol 4,5-bisphosphate => phosphate + 1-phosphatidyl-1D-myo-inositol 4-phosphate + hydron
1-phosphatidyl-1D-myo-inositol 4-phosphate + water <=> phosphate + 1-Phosphatidyl-D-myo-inositol + hydron

## Pathways
Inositol phosphate metabolism (PW002495); Inositol phosphate metabolism (ec00562)

## Metabolites
Inositol 1,4,5-trisphosphate; 1D-myo-inositol 1,4-bisphosphate; hydron; water; phosphate

## Gene Ontology
Function: hydrolase activity; hydrolase activity, acting on ester bonds; phosphoric ester hydrolase activity; phosphatase activity; inositol or phosphatidylinositol phosphatase activity; catalytic activity

## References
PMID 10962003, PMID 12686590, PMID 14562095, PMID 15691741, PMID 10628971, PMID 14562106, PMID 17563356, PMID 10224048, PMID 15169871, PMID 9200815, PMID 9788876, PMID 10625610, PMID 11094088, PMID 9169874, PMID 9265642, PMID 12606027, PMID 10029994, PMID 18407956, PMID 11598201, PMID 9560389, PMID 17330950

Protein: Inositol-1,4,5-trisphosphate 5-phosphatase 3 (INP53, YOR109W, UniProt Q12271); also called Suppressor of PMA1 protein 2, Synaptojanin-like protein 3